Reaction: (2E)-nonenoyl-CoA + acetyl-CoA = 4-trans-3-oxo-undecenoyl-CoA + CoA
Mass and charge balanced.

The same reaction in each source database:
- MetaCyc: 2-trans-nonenoyl-CoA + acetyl-CoA <= 4-trans-3-oxo-undecenoyl-CoA + coenzyme A
- ModelSEED: Acetyl-CoA + 2-trans-nonenoyl-CoA = CoA + 4-trans-3-oxo-undecenoyl-CoA

Names: acetyl-CoA C-acyltransferase
EC numbers: 2.3.1.16 (acetyl-CoA C-acyltransferase)
Source identifiers: MetaCyc RXN-14793, ModelSEED rxn44744
MetaNetX MNXR118931
